# alpha-1,4-digalacturonate transport system permease protein
KEGG ortholog K17243
Symbol: aguG

[Pathways]
- ABC transporters (map02010)
